Organism: Parasynechococcus marenigrum (strain WH8102)

Sub-pathway: 5-amino-1-(5-phospho-D-ribosyl)imidazole-4-carboxamide from 5-amino-1-(5-phospho-D-ribosyl)imidazole-4-carboxylate
Step 1 of 2: Phosphoribosylaminoimidazole-succinocarboxamide synthase, gene purC (SYNW0554), UniProt Q7U8Q9, EC 6.3.2.6
  5-amino-1-(5-phospho-D-ribosyl)imidazole-4-carboxylate + L-aspartate + ATP = (2S)-2-[5-amino-1-(5-phospho-beta-D-ribosyl)imidazole-4-carboxamido]succinate + ADP + phosphate + 2 H(+) [RHEA:22628]
  Evidence for the pathway: by sequence model

Sub-pathway: 5-formamido-1-(5-phospho-D-ribosyl)imidazole-4-carboxamide from 5-amino-1-(5-phospho-D-ribosyl)imidazole-4-carboxamide (10-formyl THF route)
Step 1 of 1: Bifunctional purine biosynthesis protein PurH, gene purH (SYNW0249), UniProt Q7TTX6, EC 2.1.2.3, 3.5.4.10
  (6R)-10-formyltetrahydrofolate + 5-amino-1-(5-phospho-beta-D-ribosyl)imidazole-4-carboxamide = 5-formamido-1-(5-phospho-D-ribosyl)imidazole-4-carboxamide + (6S)-5,6,7,8-tetrahydrofolate [RHEA:22192]
  IMP + H2O = 5-formamido-1-(5-phospho-D-ribosyl)imidazole-4-carboxamide [RHEA:18445]
  Evidence for the pathway: by sequence model

Sub-pathway: IMP from 5-formamido-1-(5-phospho-D-ribosyl)imidazole-4-carboxamide
Step 1 of 1: Bifunctional purine biosynthesis protein PurH, gene purH (SYNW0249), UniProt Q7TTX6, EC 2.1.2.3, 3.5.4.10
  (6R)-10-formyltetrahydrofolate + 5-amino-1-(5-phospho-beta-D-ribosyl)imidazole-4-carboxamide = 5-formamido-1-(5-phospho-D-ribosyl)imidazole-4-carboxamide + (6S)-5,6,7,8-tetrahydrofolate [RHEA:22192]
  IMP + H2O = 5-formamido-1-(5-phospho-D-ribosyl)imidazole-4-carboxamide [RHEA:18445]
  Evidence for the pathway: by sequence model

Sub-pathway: N(2)-formyl-N(1)-(5-phospho-D-ribosyl)glycinamide from N(1)-(5-phospho-D-ribosyl)glycinamide (formate route)
Step 1 of 1: Formate-dependent phosphoribosylglycinamide formyltransferase, gene purT (SYNW2519), UniProt Q7U3B3, EC 6.3.1.21
  N(1)-(5-phospho-beta-D-ribosyl)glycinamide + formate + ATP => N(2)-formyl-N(1)-(5-phospho-beta-D-ribosyl)glycinamide + ADP + phosphate + H(+) [RHEA:24829]
  Evidence for the pathway: by sequence model

Sub-pathway: 5-amino-1-(5-phospho-D-ribosyl)imidazole from N(2)-formyl-N(1)-(5-phospho-D-ribosyl)glycinamide
Step 1 of 2: Phosphoribosylformylglycinamidine synthase subunit PurL, gene purL (SYNW0003), UniProt Q7UA92, EC 6.3.5.3
  N(2)-formyl-N(1)-(5-phospho-beta-D-ribosyl)glycinamide + L-glutamine + ATP + H2O = 2-formamido-N(1)-(5-O-phospho-beta-D-ribosyl)acetamidine + L-glutamate + ADP + phosphate + H(+) [RHEA:17129]
  Location: Cytoplasm
  Function: Part of the phosphoribosylformylglycinamidine synthase complex involved in the purines biosynthetic pathway. Catalyzes the ATP-dependent conversion of formylglycinamide ribonucleotide (FGAR) and glutamine to yield formylglycinamidine ribonucleotide (FGAM) and glutamate. The FGAM synthase complex is composed of three subunits. PurQ produces an ammonia molecule by converting glutamine to glutamate. PurL transfers the ammonia molecule to FGAR to form FGAM in an ATP-dependent manner. PurS interacts with PurQ and PurL and is thought to assist in the transfer of the ammonia molecule from PurQ to PurL.
  Evidence for the pathway: by sequence model
Step 1 of 2: Phosphoribosylformylglycinamidine synthase subunit PurQ, gene purQ (SYNW0793), UniProt Q7U831, EC 6.3.5.3, 3.5.1.2
  N(2)-formyl-N(1)-(5-phospho-beta-D-ribosyl)glycinamide + L-glutamine + ATP + H2O = 2-formamido-N(1)-(5-O-phospho-beta-D-ribosyl)acetamidine + L-glutamate + ADP + phosphate + H(+) [RHEA:17129]
  L-glutamine + H2O = L-glutamate + NH4(+) [RHEA:15889]
  Location: Cytoplasm
  Function: Part of the phosphoribosylformylglycinamidine synthase complex involved in the purines biosynthetic pathway. Catalyzes the ATP-dependent conversion of formylglycinamide ribonucleotide (FGAR) and glutamine to yield formylglycinamidine ribonucleotide (FGAM) and glutamate. The FGAM synthase complex is composed of three subunits. PurQ produces an ammonia molecule by converting glutamine to glutamate. PurL transfers the ammonia molecule to FGAR to form FGAM in an ATP-dependent manner. PurS interacts with PurQ and PurL and is thought to assist in the transfer of the ammonia molecule from PurQ to PurL.
  Evidence for the pathway: by sequence model
Step 2 of 2: Phosphoribosylformylglycinamidine cyclo-ligase, gene purM (SYNW2029), UniProt Q7U4N8, EC 6.3.3.1
  2-formamido-N(1)-(5-O-phospho-beta-D-ribosyl)acetamidine + ATP = 5-amino-1-(5-phospho-beta-D-ribosyl)imidazole + ADP + phosphate + H(+) [RHEA:23032]
  Location: Cytoplasm
  Evidence for the pathway: by sequence model

Pathway: IMP biosynthesis via de novo pathway (purine metabolism) in Parasynechococcus marenigrum (strain WH8102).
